Phosphatidylglycerophosphate ditetradecanoyl (cpd15543) in ModelSEED biochemistry

formula C34H66O13P2, charge -2, mass 744.0

BiGG pgp140

Formed in:
- H2O [inside] + ATP [inside] + Phosphatidylglycerophosphate ditetradecanoyl [inside] => ADP [inside] + Phosphate [inside] + H+ [inside] + Phosphatidylglycerophosphate ditetradecanoyl [outside] (rxn09095)
- Glycerol-3-phosphate + CDP-1,2-ditetradecanoylglycerol <=> CMP + Phosphatidylglycerophosphate ditetradecanoyl (rxn09109, EC 2.7.8.5)
Consumed in:
- H2O + Phosphatidylglycerophosphate ditetradecanoyl <=> Phosphate + H+ + Phosphatidylglycerol ditetradecanoyl (rxn09102, EC 3.1.3.27)